Reaction: UDP (MNXM1102128) + H(+) (MNXM1) + rebaudioside A (MNXM741756) = UDP-alpha-D-glucose (MNXM1364019) + stevioside (MNXM727897)
Mass and charge balanced.
Compounds:
- UDP (MNXM1102128; chebi:58223), C9H11N2O12P2, charge -3, SMILES O=C1C=CN([C@@H]2O[C@H](COP(=O)([O-])OP(=O)([O-])[O-])[C@@H](O)[C@H]2O)C(=O)N1
- H(+) (MNXM1; mnx:PROTON), H, charge 1, SMILES [H+]
- rebaudioside A (MNXM741756; chebi:145012), C44H70O23, charge 0, SMILES C=C1C[C@@]23CC[C@H]4[C@@](C)(CCC[C@@]4(C)C(=O)O[C@@H]4O[C@H](CO)[C@@H](O)[C@H](O)[C@H]4O)[C@@H]2CC[C@]1(O[C@@H]1O[C@H](CO)[C@@H](O)[C@H](O[C@@H]2O[C@H](CO)[C@@H](O)[C@H](O)[C@H]2O)[C@H]1O[C@@H]1O[C@H](CO)[C@@H](O)[C@H](O)[C@H]1O)C3
- UDP-alpha-D-glucose (MNXM1364019; chebi:58885), C15H22N2O17P2, charge -2, SMILES O=C1C=CN([C@@H]2O[C@H](COP(=O)([O-])OP(=O)([O-])O[C@H]3O[C@H](CO)[C@@H](O)[C@H](O)[C@H]3O)[C@@H](O)[C@H]2O)C(=O)N1
- stevioside (MNXM727897; chebi:9271), C38H60O18, charge 0, SMILES C=C1C[C@@]23CC[C@H]4[C@@](C)(CCC[C@@]4(C)C(=O)O[C@@H]4O[C@H](CO)[C@@H](O)[C@H](O)[C@H]4O)[C@@H]2CC[C@]1(O[C@@H]1O[C@H](CO)[C@@H](O)[C@H](O)[C@H]1O[C@@H]1O[C@H](CO)[C@@H](O)[C@H](O)[C@H]1O)C3

The same reaction in each source database:
- MetaCyc: UDP-alpha-D-glucose + stevioside => rebaudioside A + UDP + H+
- Rhea: stevioside + UDP-alpha-D-glucose = rebaudioside A + UDP + H(+)
- ModelSEED: UDP-glucose + 13-[(2-O-.beta.-D-Glucopyranosyl-.alpha.-D-glucopyranosyl)oxy]kaur-16-en-18-oic acid .beta.-D-glucopyranosyl ester = UDP + 19-O-beta-glucopyranosyl-13-O-(beta-glucopyranosyl(1-2)-beta-glucopyranosyl(1-3))-beta-glucopyranosyl-13-hydroxykaur-16-en-19-oic acid

Names: stevioside 3'-O-UDP glucosyltransferase
EC numbers: 2.4.1
Source identifiers: MetaCyc RXN-13517, Rhea 61756, ModelSEED rxn42881
MetaNetX MNXR143860
